Organism: Caenorhabditis elegans

Components:
efl-1 (UniProt G5EF11)
dpl-1 (Transcription factor dpl-1, UniProt Q22703)

Evidence: physical interaction evidence used in manual assertion (ECO:0000353); intact:EBI-15014074
References: PMID 23347407, PMID 26772748, PMID 11463372

Complex: E2F1-DP1 transcription factor complex
Complex Portal accession: CPX-965
Also called: E2f1 complex; E2F1-DP1 complex

Transcription factor complex which binds DNA through the E2 recognition site, 5'-TTTC[CG]CGC-3', typically associated with the promoters of genes active in S phase. Activates genes that stimulate DNA synthesis and cell cycle advancement. The complex positively and negatively regulates the transcription of genes required for centriole duplication and assembly.

Gene Ontology: transcription cis-regulatory region binding (GO:0000976); DNA-binding transcription factor activity, RNA polymerase II-specific (GO:0000981); regulation of DNA-templated transcription (GO:0006355); regulation of centriole replication (GO:0046599); RNA polymerase II transcription factor complex (GO:0090575)